Organism: Chlorobium phaeobacteroides (strain BS1)

Sub-pathway: AMP from ADP
Step 1 of 1: Adenylate kinase, gene adk (Cphamn1_1429), UniProt B3EJF7, EC 2.7.4.3
  AMP + ATP = 2 ADP [RHEA:12973]
  Location: Cytoplasm
  Evidence for the pathway: by sequence model

Sub-pathway: AMP from adenine
Step 1 of 1: Adenine phosphoribosyltransferase, gene apt (Cphamn1_1995), UniProt B3EMG7, EC 2.4.2.7
  AMP + diphosphate = 5-phospho-alpha-D-ribose 1-diphosphate + adenine [RHEA:16609]
  Location: Cytoplasm
  Evidence for the pathway: by sequence model

Pathway: AMP biosynthesis via salvage pathway (purine metabolism) in Chlorobium phaeobacteroides (strain BS1).
